Organism: Saccharomyces cerevisiae S288C
EC: 2.7.1.28, 2.7.1.29
General function: Involved in glycerone kinase activity
Specific function: ATP + glycerone = ADP + glycerone phosphate

Reactions:
Dihydroxyacetone + Adenosine triphosphate => Dihydroxyacetone phosphate + hydron + ADP

Pathways:
Glycerolipid metabolism (ec00561); Methane metabolism (ec00680)

Metabolites:
Dihydroxyacetone; Adenosine triphosphate; Dihydroxyacetone phosphate; hydron; ADP

Gene Ontology:
Function: glycerone kinase activity; catalytic activity; transferase activity; transferase activity, transferring phosphorus-containing groups; binding; nucleoside binding; purine nucleoside binding; adenyl nucleotide binding; adenyl ribonucleotide binding; ATP binding; kinase activity
Process: polyol metabolic process; alditol metabolic process; glycerol metabolic process; metabolic process; small molecule metabolic process; alcohol metabolic process

References:
PMID 9169872, PMID 9038161, PMID 14562106, PMID 17563356, PMID 18407956

Protein: Dihydroxyacetone kinase 1 (DAK1, YML070W, UniProt P54838); also called DHA kinase 1, Glycerone kinase 1